Type: synthetic organic

Targets:
1. vanin 1 [VNN1] (inhibitor, inhibition; pIC50 8.5; human; PMID 33196323)
2. vanin 1 [Vnn1] (inhibitor, inhibition; pIC50 8.8; mouse; PMID 33196323)

Ligand: vanin-1 inhibitor [PMID: 33196323]